Therapeutic Effects of Mi-Jian-Chang-Pu Decoction on Neurochemical and Metabolic Changes of Cerebral Ischemia-Reperfusion Injury in Rats
Potential Therapeutic Effects of Mi-Jian-Chang-Pu Decoction on Neurochemical and Metabolic Changes of Cerebral Ischemia-Reperfusion Injury in Rats. Jingjing Liu, et al. Oxid Med Cell Longev. 2022;2022:7319563. PMC9107056, F11

The metabolic pathway networks resulting from the cerebral IR under MJCPD intervention.
